Graphical illustration of the interaction between the gut microbial SCFA-induced Nrf2 redox signaling pathway and LPS/ROS facilitated systemic inflammatory cytokines
Supplementing Ryegrass Ameliorates Commercial Diet-Induced Gut Microbial Dysbiosis-Associated Spleen Dysfunctions by Gut–Microbiota–Spleen Axis. Qasim Ali, et al. Nutrients. 2024 Mar;16(5). PMC10935305, F9

Graphical illustration of the interaction between the gut microbial SCFA-induced Nrf2 redox signaling pathway and LPS/ROS facilitated systemic inflammatory cytokines. Ryegrass upregulates SCFAs and SCFA-producing bacteria, which enhances the GPCR-induced AMPK pathway. This pathway causes the dissociation of Keap1 and Nrf2, dependent on HDAC inhibition, and then regulates the Nrf2 signaling pathway. Next, the increased concentrations of redox signaling Nrf2 pathway-regulated enzymes such as HO-1, T-SOD, GSH-Px, CAT, and T-AOC with an exception of MDA and anti-inflammatory cytokines (IL-4 and IL-10) collectively ameliorate LPS-induced ROS-mediated NF-κB/NLRP3 inflammasome formation. The downstream regulation of NF-κB/NLRP3 inflammasome formation resulted in reduced systemic inflammation in the spleen tissues of AGF geese. AA, acetic acid; BA, butyric acid; PA, propionic acid; VA, valeric acid; IVA, isovaleric acid

Automatic matches of the figure's words to Homo sapiens gene names (unchecked): NQO1, GSTA4, CAT, MYD88, TLR2, TLR4, MT-CO2, NLRP3, TRAF6
